Automatic matches of the figure's words to Homo sapiens gene names (unchecked): CLK2, SIRT1, FOXO1

Caption: Proposed dual mechanism of action of lorecivivint. CLK2 inhibition causes alternative mRNA splicing at a posttranscriptional level, which leads to reduced expression of Wnt target genes and inflammatory cytokines. DYRK1 inhibition blocks SIRT1 (positive regulator of Wnt pathway) and promotes activation of FOXO1 (stimulates cartilage homeostasis), leading to negative regulation of Wnt signalling and direct chondroprotective effects. Green arrows indicate positive effects; closed red lines indicate inhibitory effects.
Paper: Promising targets for therapy of osteoarthritis: a review on the Wnt and TGF-β signalling pathways. Chahrazad Cherifi, et al. Ther Adv Musculoskelet Dis. 2021;13:1759720X211006959. PMC8053758, F4
Pathway figure: Promising targets for therapy of osteoarthritis: a review on the Wnt and TGFB signalling pathways
